ModelSEED model template for archaea, version 6. Each reaction is followed by the functional roles that bring it into a model.

NADPH + O2 + H+ + Cholesterol => H2O + NADP + 7alpha-Hydroxycholesterol (rxn01067; conditional)
NAD + 7alpha-Hydroxycholesterol <=> NADH + H+ + 7alpha-Hydroxycholest-4-en-3-one (rxn02972; conditional)
NADPH + O2 + H+ + 7alpha-Hydroxycholest-4-en-3-one => H2O + NADP + 7alpha,12alpha-Dihydroxycholest-4-en-3-one (rxn03297; conditional)
NADP + 7alpha,12alpha-Dihydroxy-5beta-cholestan-3-one <=> NADPH + H+ + 7alpha,12alpha-Dihydroxycholest-4-en-3-one (rxn03294; conditional)
H2O + Glycochenodeoxycholate <=> Glycine + Chenodiol (rxn02795; conditional)
ATP + CoA + Chenodiol => PPi + AMP + Chenodeoxycholoyl-CoA (rxn02794; conditional)
Propionyl-CoA + Chenodeoxycholoyl-CoA => CoA + 3alpha,7alpha-Dihydroxy-5beta-24-oxocholestanoyl-CoA (rxn14138; conditional)
NAD + 3alpha,7alpha,24-Trihydroxy-5beta-cholestanoyl-CoA <=> NADH + H+ + 3alpha,7alpha-Dihydroxy-5beta-24-oxocholestanoyl-CoA (rxn03287; conditional)
H2O + Taurochenodeoxycholate <=> Taurine + Chenodiol (rxn02796; conditional)
Taurine + Choloyl-CoA => CoA + 2 H+ + Taurocholate (rxn02640; conditional)
H2O + Taurocholate <=> Taurine + Cholate (rxn02015; conditional)
ATP + CoA + Cholate => PPi + AMP + Choloyl-CoA (rxn02014; conditional)
Glycine + Choloyl-CoA => CoA + 2 H+ + Glycocholate (rxn02638; conditional)
H2O + Glycocholate <=> Glycine + Cholate (rxn04068; conditional)
NADPH + O2 + H+ + 5beta-Cholestane-3alpha,7alpha-diol => H2O + NADP + 5beta-Cholestane-3alpha,7alpha,26-triol (rxn03283; conditional)
NADPH + O2 + H+ + 3alpha,7alpha,12alpha-Trihydroxycoprostane => H2O + NADP + 5beta-Cholestane-3alpha,7alpha,12alpha,26-tetrol (rxn03284; conditional)
H2O + 3alpha,7alpha-Dihydroxy-5beta-cholest-24-enoyl-CoA <=> 3alpha,7alpha,24-Trihydroxy-5beta-cholestanoyl-CoA (rxn03286; conditional)
NAD + 3alpha,7alpha,12alpha,24-Tetrahydroxy-5beta-cholestanoyl-CoA <=> NADH + H+ + 3alpha,7alpha,12alpha-Trihydroxy-5beta-24-oxocholestanoyl-CoA (rxn03289; conditional)
Propionyl-CoA + Choloyl-CoA => CoA + 3alpha,7alpha,12alpha-Trihydroxy-5beta-24-oxocholestanoyl-CoA (rxn02639; conditional)
3alpha,7alpha,12alpha,24-Tetrahydroxy-5beta-cholestanoyl-CoA <=> H2O + 3alpha,7alpha,12alpha-Trihydroxy-5beta-cholest-24-enoyl-CoA (rxn03290; conditional)
NAD + 5beta-Cholestane-3alpha,7alpha-diol <=> NADH + H+ + 7alpha-Hydroxy-5beta-cholestan-3-one (rxn03292; conditional)
NADP + 7alpha-Hydroxy-5beta-cholestan-3-one <=> NADPH + H+ + 7alpha-Hydroxycholest-4-en-3-one (rxn03291; conditional)
NADP + 5beta-Cholestane-3alpha,7alpha-diol <=> NADPH + H+ + 7alpha-Hydroxy-5beta-cholestan-3-one (rxn03293; conditional)
NAD + 3alpha,7alpha,12alpha-Trihydroxycoprostane <=> NADH + H+ + 7alpha,12alpha-Dihydroxy-5beta-cholestan-3-one (rxn03295; conditional)
NADP + 3alpha,7alpha,12alpha-Trihydroxycoprostane <=> NADPH + H+ + 7alpha,12alpha-Dihydroxy-5beta-cholestan-3-one (rxn03296; conditional)
NADPH + O2 + H+ + Cholesterol => H2O + NADP + Cerebrosterol (rxn04986; conditional)
NADPH + O2 + H+ + Cerebrosterol => H2O + NADP + (24S)-Cholest-5-ene-3beta,7alpha,24-triol (rxn04987; conditional)
NAD + (24S)-Cholest-5-ene-3beta,7alpha,24-triol <=> NADH + H+ + 7alpha,24-Dihydroxy-4-cholesten-3-one (rxn14319; conditional)
NADPH + O2 + H+ + 25-Hydroxycholesterol => H2O + NADP + 7alpha,25-Dihydroxycholesterol (rxn04988; conditional)
NAD + 7alpha,25-Dihydroxycholesterol <=> NADH + H+ + 7alpha,25-Dihydroxy-4-cholesten-3-one (rxn13980; conditional)
NADPH + O2 + H+ + Cholesterol => H2O + NADP + 26-Hydroxycholesterol (rxn14072; conditional)
NADPH + O2 + H+ + 26-Hydroxycholesterol => H2O + NADP + 7alpha,27-Dihydroxycholesterol (rxn03499; conditional)
NAD + 7alpha,27-Dihydroxycholesterol <=> NADH + H+ + 7alpha,26-Dihydroxy-4-cholesten-3-one (rxn14174; conditional)
2 NADPH + 2 O2 + 2 H+ + 7alpha,26-Dihydroxy-4-cholesten-3-one => 3 H2O + 2 NADP + 7alpha-Hydroxy-3-oxo-4-cholestenoate (rxn14236; conditional)
NAD + 3beta,7alpha-Dihydroxy-5-cholestenoate <=> NADH + H+ + 7alpha-Hydroxy-3-oxo-4-cholestenoate (rxn14049; conditional)
(25R)-3alpha,7alpha-Dihydroxy-5beta-cholestanoyl-CoA <=> (25S)-3alpha,7alpha-Dihydroxy-5beta-cholestanoyl-CoA (rxn14274; conditional)
H2O + Choloyl-CoA => CoA + 2 H+ + Cholate (rxn05049; conditional)
NADPH + O2 + H+ + 3beta-Hydroxy-5-cholestenoate => H2O + NADP + 3beta,7alpha-Dihydroxy-5-cholestenoate (rxn14303; conditional)
2 NADPH + 2 O2 + 2 H+ + 26-Hydroxycholesterol => 3 H2O + 2 NADP + 3beta-Hydroxy-5-cholestenoate (rxn14371; conditional)

These steps belong to the pathway Primary bile acid biosynthesis.